Reaction: NADH (MNXM10) + H(+) (MNXM1) + 2-naphthaldehyde (MNXM4972) = (2-naphthyl)methanol (MNXM4910) + NAD(+) (MNXM8)
Mass and charge balanced.
Compounds:
- NADH (MNXM10; chebi:57945), C21H27N7O14P2, charge -2, SMILES NC(=O)C1=CN([C@@H]2O[C@H](COP(=O)([O-])OP(=O)([O-])OC[C@H]3O[C@@H](N4C=NC5=C4N=CN=C5N)[C@H](O)[C@@H]3O)[C@@H](O)[C@H]2O)C=CC1
- H(+) (MNXM1; mnx:PROTON), H, charge 1, SMILES [H+]
- 2-naphthaldehyde (MNXM4972; chebi:52368), C11H8O, charge 0, SMILES O=CC1=CC2=CC=CC=C2C=C1
- (2-naphthyl)methanol (MNXM4910; chebi:27615), C11H10O, charge 0, SMILES OCC1=CC2=CC=CC=C2C=C1
- NAD(+) (MNXM8; chebi:57540), C21H26N7O14P2, charge -1, SMILES NC(=O)C1=CC=C[N+]([C@@H]2O[C@H](COP(=O)([O-])OP(=O)([O-])OC[C@H]3O[C@@H](N4C=NC5=C4N=CN=C5N)[C@H](O)[C@@H]3O)[C@@H](O)[C@H]2O)=C1

The same reaction in each source database:
- KEGG: (2-Naphthyl)methanol + NAD+ <=> 2-Naphthaldehyde + NADH + H+
- ModelSEED: NAD + (2-Naphthyl)methanol = NADH + H+ + 2-Naphthaldehyde

Names: (2-naphthyl)methanol:NAD+ oxidoreductase; R06927; alcohol:NAD+ oxidoreductase; rxn919_v; alcohol dehydrogenase
EC numbers: 1.1.1.1 (alcohol dehydrogenase)
Source identifiers: KEGG R06927, ModelSEED rxn04736, ModelSEED rxn31891
MetaNetX MNXR110652
